Konduru2020 - Genome-scale metabolic reconstruction and in silico analysis of rice leaf blight pathogen, Xanthomonas oryzae (BioModels MODEL1912100001): Lipopolysaccharide biosynthesis
Organism: Xanthomonas oryzae
5 reactions and 5 genes.

1. 3-deoxy-manno-octulosonate-8-phosphatase, EC 3.1.3.45
   H2O + 3-Deoxy-D-manno-octulosonate 8-phosphate -> 3-Deoxy-D-manno-2-octulosonate + Phosphate  (cytosol or cell or cytosol)
   Genes: XOO1288

2. KDOCT, EC 2.7.7.38
   CTP + 3-Deoxy-D-manno-2-octulosonate -> CMP-3-deoxy-D-manno-octulosonate + Diphosphate  (cytosol or cell or cytosol)
   Genes: XOO2295

3. UDP-N-acetylglucosamine acyltransferase, EC 2.3.1.129
   (R)-3-Hydroxytetradecanoyl-[acyl-carrier protein] + UDP-N-acetyl-D-glucosamine <-> acyl carrier protein + UDP-3-O-(3-hydroxytetradecanoyl)-N-acetylglucosamine  (cytosol or cell or cytosol)
   Genes: XOO1965

4. Lipid A disaccaride synthase, EC 2.4.1.182
   2,3-Bis(3-hydroxytetradecanoyl)-beta-D-glucosaminyl 1-phosphate + UDP-2,3-bis(3-hydroxytetradecanoyl)glucosamine -> H+ + Lipid A Disaccharide + UDP  (cytosol or cell or cytosol)
   Genes: XOO1964

5. Tetraacyldisaccharide 4'kinase, EC 2.7.1.130
   ATP + Lipid A Disaccharide <-> ADP + H+ + 2,3,2'3'-Tetrakis(beta-hydroxymyristoyl)-D-glucosaminyl-1,6-beta-D-glucosamine 1,4'-bisphosphate  (cytosol or cell or cytosol)
   Genes: XOO2296